Ortholog: E3 SUMO-protein ligase NSE2
KEGG ortholog K22756
Symbol: NSMCE2, NSE2
EC: 2.3.2.-

Pathways:
- Homologous recombination (map03440)

Diseases:
- Seckel syndrome (H00992)

Functional classification:
- KEGG Orthology (KO) > Brite Hierarchies > Protein families: genetic information processing > Ubiquitin system
- KEGG Orthology (KO) > Brite Hierarchies > Protein families: genetic information processing > DNA repair and recombination proteins
- Ubiquitin system > Ubiquitin ligases (E3) > UBL E3 ligases
- DNA repair and recombination proteins > Eukaryotic type > DSBR (double strand breaks repair) > HR (homologous recombination) > SMC5-SMC6 complex

Genes in model organisms:
- Homo sapiens (human): NSMCE2
- Mus musculus (house mouse): Nsmce2
- Drosophila melanogaster (fruit fly): qjt
- Caenorhabditis elegans (nematode): ZK1248.11
- Saccharomyces cerevisiae (budding yeast): MMS21
- Arabidopsis thaliana (thale cress): HPY2
- Rattus norvegicus (rat): Nsmce2
- Danio rerio (zebrafish): nsmce2
- Schizosaccharomyces pombe (fission yeast): nse2
- Oryza sativa japonica (Japanese rice): 4339616

Cross-references:
- COG: COG5627
- GO: 0019789

References:
- Potts PR and Yu H. Human MMS21/NSE2 is a SUMO ligase required for DNA repair. Mol Cell Biol 25:7021-32 (2005) doi:10.1128/MCB.25.16.7021-7032.2005
